Relations of Homo sapiens DGKZ in Recon X, through Pathway Commons
These relations were computed from reaction records, so a cited paper may support only one of the underlying steps.

DGKZ catalyses a step that follows the step catalysed by AGPAT1; AGPAT2; AGPAT4; AGPAT5; GPAT4; LPL [PMID 1969408]; MOGAT1; MOGAT2; PLCB3 [PMID 1333955, 1374290, 1376928, 1599430, 1644792, 1705565 and 40 more]; PLCB4 [PMID 1333955, 1644792, 2167438, 2175712, 2550068, 2841328 and 32 more]; PLCD1 [PMID 1333955, 1644792, 2167438, 2175712, 2550068, 2841328 and 33 more]; PLCD3 [PMID 1333955, 1644792, 2167438, 2175712, 2550068, 2841328 and 32 more]; PLCD4 [PMID 1644792, 2167438, 7607669, 7612006, 7633416, 7789993 and 16 more]; PLCE1 [PMID 1333955, 1644792, 2167438, 2175712, 2550068, 2841328 and 32 more]; PLCG1 [PMID 1333955, 1644792, 2167438, 2175712, 2550068, 2841328 and 32 more]; PLCG2 [PMID 1333955, 1374290, 1376928, 1599430, 1644792, 1705565 and 41 more]; PLCH1 [PMID 1333955, 1644792, 2167438, 2175712, 2550068, 2841328 and 32 more]; PLCH2 [PMID 1333955, 1644792, 2167438, 2175712, 2550068, 2841328 and 32 more]; PLCL1 [PMID 1644792, 2167438, 7607669, 7612006, 7633416, 7789993 and 16 more]; PLCXD2 [PMID 1644792, 2167438, 7607669, 7612006, 7633416, 7789993 and 16 more]; PLCZ1 [PMID 1333955, 1644792, 2167438, 2175712, 2550068, 2841328 and 32 more]; PLD2 [PMID 3135804, 9395408, 9582313, 11182251]; SGMS1 [PMID 14685263, 17449912].
DGKZ catalyses a step that precedes the step catalysed by CDS1 [PMID 9115637]; CEPT1; CHPT1; DGAT1 [PMID 11481335]; DGAT2 [PMID 11481335]; LPL [PMID 1969408]; PLD2 [PMID 3135804, 11182251]; SELENOI.
DGKZ controls consumption of diglyceride; phosphatidate(2-).
DGKZ controls production of diglyceride; phosphatidate(2-).